Pathway figure: Proposed scheme of integrated control of appetite and fat metabolism by  the leptin-POMC pathway
Paper: Integrated control of appetite and fat metabolism by the  leptin-proopiomelanocortin pathway. Stacy Forbes, et al. Proc Natl Acad Sci U S A. 2001 Mar 27;98(7):4233-4237. PMC31208, F6
Automatic matches of the figure's words to Homo sapiens gene names (unchecked): POMC, LPL, LCP1, MSX2

Caption: Proposed scheme of integrated control of appetite and fat metabolism by the leptin-POMC pathway. (A) In a situation of homeostasis, intake (feeding) and usage (metabolism) of fuel is balanced. Adipocytes release leptin, which binds to leptin receptors on central melanocortin-producing neurons. Leptin-induced release of MSH allows binding of MSH to central MC-R bearing neurons and a decrease in food intake, and it allows diffusion of central MSH to the periphery, where it binds to MC-Rs on adipocytes, causing a mobilization of fat stores. In obese mutants this homeostasis is out of balance: In the pomc/pomc mutant (B) adipocytes release large quantities of leptin; however, no MSH is released in response to it. Both central and peripheral lack of signaling of MSH leads to hyperphagia and sequestration of fuel into storage. In the ob/ob mutant (C) no functional leptin is available, causing a less than sufficient amount of MSH to be released, hence contributing to both hyperphagia and sequestration of fuel into storage. Peripheral administration of MSH leads to mobilization of fat stores and to weight loss or slowing weight gain by reconstituting the MSH lacking in the pomc/pomc mutant or by boosting the insufficient amount of MSH in the ob/ob mutant (D).
